TNNI2
Type: protein
Organism: Homo sapiens
Identifier: P48788
Protein name: Troponin I, fast skeletal muscle

Curated causal relations that act on it:
- MYOD1/SWI/SNF complex (complex: MYOD1, PBX1, SWI/SNF complex) increases the expression of TNNI2 by transcriptional regulation (indirect).
  Evidence (PMID 15870273; Homo sapiens, muscle): Swi/snf enzymes are necessary for myod to activate muscle gene transcription / myod increased the expression of 94 genes and decreased that of 70 genes /these 94 genes (represented by 96 array features) were analyzed for their dependence on a functional brg1-based swi/snf complex. In the presence of dominant-negative brg1, 29 genes did not achieve full activation by myod, as determined by statistical criteria (q 0.05) and a twofold or more decrease in expression level (table 1; see also table s1 in the supplemental material)